CellML model, repository ModelEngineering/ExplorerSB: Nucleocytoplasmic oscillations of the yeast transcription factor Msn2: evidence for periodic PKA activation

Publication: PMID 17570669

This model has been built using the expressions found in the supplemental data of Garmendia-Torres's 2007 paper on oscillations of Msn2 due to PKA activation. This model reproduces the curves on Figure 3, page 1047, using the corresponding initial values and the parameters found in Table S2. The variable Str has been given a value of 1 in order to show oscillatory behavior but may be changed to 0 or 2.5 for low and high values. This file is known to run on COR 0.9 and OpenCell.
At intermediate intensities, stress induces oscillations in the nucleocytoplasmic shuttling of the transcription factor Msn2 in budding yeast. Activation by stress results in a reversible translocation of Msn2 from the cytoplasm to the nucleus. This translocation is negatively controlled by the cAMP-PKA pathway through Msn2 phosphorylation. Here we show that the nuclear localization signal (NLS) of Msn2 is necessary and sufficient to promote the nucleocytoplasmic oscillations of the transcription factor. Because the NLS is controlled by protein kinase A (PKA) phosphorylation, we use a computational model to investigate the possibility that the cAMP-PKA pathway could function as an oscillator driving the periodic shuttling of Msn2. The model indicates that sustained oscillations of cAMP can indeed occur in a range bounded by two critical values of stress intensity, owing to the negative feedback exerted by PKA on cAMP accumulation. We verify the predictions of the model in mutants by showing that suppressing this negative-feedback loop prevents the oscillatory shuttling but still promotes the stress-induced nuclear localization of Msn2. The physiological significance of Msn2 oscillations is discussed in the light of the frequency encoding of cellular rhythms.
Nucleocytoplasmic oscillations of the yeast transcription factor Msn2: evidence for periodic PKA activation, Garmendia-Torres C, Goldbeter A, Jacquet M Current Biology, 17, 1044-1049PubMed ID: 17570669

Component V1
  values: V_max1 = 1 micromolar per minute, GEFt = 4 micromolar
  V_1 = V_max1 / GEFt
Component V2
  values: Str = 1, V_max2 = 1 micromolar per minute
  V_2 = Str * V_max2 / GEFt
Component V3
  values: k_c3 = 3.5 per minute, PKAt = 0.3 micromolar, GAPt = 1.5 micromolar
  V_3 = k_c3 * PKAt / GAPt
Component V4
  values: V_max4 = 1.3 micromolar per minute
  V_4 = V_max4 / GAPt
Component V5
  values: k_gef = 240 per minute, RASt = 250 micromolar
  V_5 = k_gef * GEFt / RASt
Component V6
  values: k_gap = 600 per minute
  V_6 = k_gap * GAPt / RASt
Component V7
  values: k_c7 = 3.333 per minute, PDEt = 0.5 micromolar
  V_7 = k_c7 * PKAt / PDEt
Component V8
  values: V_max8 = 1.5 micromolar per minute
  V_8 = V_max8 / PDEt
Component VPKAact
  values: a = 1 per micromolar squared minute, r = 1 per minute
  V_PKAact = a * R2C2 * cAMP^2 - r * C * R2cAMP2 * PKAt^2 * 1
Component holoenzyme_R_cAMP
  R2cAMP2 = 1 - R2C2
Component C_subunit
  C = 2 * (1 - R2C2)
Component active_GEF
  values: K_1 = 0.05, K_2 = 0.05, GEFa = 0.36
  d(GEFa)/dtime = V_1 * (1 - GEFa) / (K_1 + 1 - GEFa) - V_2 * GEFa / (K_2 + GEFa)
Component active_GAP
  values: K_3 = 0.01, K_4 = 0.01, GAPa = 0.5
  d(GAPa)/dtime = V_3 * C * (1 - GAPa) / (K_3 + 1 - GAPa) - V_4 * GAPa / (K_4 + GAPa)
Component RAS_to_GTP
  values: K_5 = 0.001, K_6 = 0.001, RGTP = 0.1
  d(RGTP)/dtime = V_5 * GEFa * (1 - RGTP) / (K_5 + 1 - RGTP) - V_6 * GAPa * RGTP / (K_6 + RGTP)
Component adenylate_cyclase
  values: k_a = 0.01 per micromolar minute, k_i = 1 per minute, CYCLa = 0.1
  d(CYCLa)/dtime = k_a * RGTP * RASt * (1 - CYCLa) - k_i * CYCLa
Component active_PDE
  values: K_7 = 0.01, K_8 = 0.01, PDEa = 0.5
  d(PDEa)/dtime = V_7 * C * (1 - PDEa) / (K_7 + 1 - PDEa) - V_8 * PDEa / (K_8 + PDEa)
Component cyclic_AMP
  values: k_s = 4 per minute, k_d = 100 per minute, CYCLt = 0.7 micromolar, K_md = 20 micromolar, cAMP = 1 micromolar
  d(cAMP)/dtime = k_s * CYCLa * CYCLt - k_d * PDEt * PDEa * cAMP / (K_md + cAMP) - 2 * V_PKAact * PKAt
Component holoenzyme_R_C
  values: R2C2 = 0.5
  d(R2C2)/dtime = (-a) * R2C2 * cAMP^2 + r * C^2 * R2cAMP2 * PKAt^2 * 1
Component V9
  values: k_c9 = 3.333 per minute, MSNt = 1 micromolar
  V_9 = k_c9 * PKAt / MSNt
Component V10
  values: V_max10 = 0.6 micromolar per minute
  V_10 = Str * V_max10 / MSNt
Component V11
  values: k_c11 = 3.333 per minute
  V_11 = k_c11 * PKAt / MSNt
Component V12
  values: V_max12 = 2 micromolar per minute
  V_12 = Str * V_max12 / MSNt
Component cytosol
  values: k_t1 = 10 per minute, k_t2 = 0.001 per minute, K_11 = 0.05, K_12 = 0.05, MC = 0.25
  d(MC)/dtime = (-k_t1) * MC + k_t2 * MN - V_11 * C * MC / (K_11 + MC) + V_12 * MCP / (K_12 + MCP)
Component nucleus
  values: K_9 = 0.05, K_10 = 0.05, MN = 0.25
  d(MN)/dtime = k_t1 * MC - k_t2 * MN - V_9 * C * MN / (K_9 + MN) + V_10 * MNP / (K_10 + MNP)
Component nucleus_phos
  values: k_t3 = 0.001 per minute, k_t4 = 10 per minute, MNP = 0.25
  d(MNP)/dtime = V_9 * C * MN / (K_9 + MN) - V_10 * MNP / (K_10 + MNP) + k_t3 * MCP - k_t4 * MNP
Component cytosol_phos
  values: MCP = 0.25
  d(MCP)/dtime = (-k_t3) * MCP + k_t4 * MNP + V_11 * C * MC / (K_11 + MC) - V_12 * MCP / (K_12 + MCP)
Component Mcyto
  M_cyto = MC + MCP
Component Mnucl
  M_nucl = MN + MNP